Organism: Homo sapiens

Steps (the source gives no order; links and order are inferred where one step's product is used by another):

Step 1: Complex assembly
Inputs: CPI-17 activating receptor ligand + GPCR/G-alpha-q/G-gamma/G-beta/G-alpha12/13/G-beta/G-gamma
Outputs: CPI-17 Activating Receptor Ligand/GPCR/G-alpha-q/G-gamma/G-beta/G12/13-alpha/G-beta/G-
Where:
  GPCR/G-alpha-q/G-gamma/G-beta/G-alpha12/13/G-beta/G-gamma = complex of GPCR, G12 (GNA12), G-alpha-q (GNAQ), 2 G-gamma (GNGT1), G13 (GNA13), 2 G-beta (GNB1)
  CPI-17 Activating Receptor Ligand/GPCR/G-alpha-q/G-gamma/G-beta/G12/13-alpha/G-beta/G- = complex of GPCR, G-alpha-q (GNAQ), G12 (GNA12), 2 G-gamma (GNGT1), CPI-17 activating receptor ligand, G13 (GNA13), 2 G-beta (GNB1)
Next: step 11, step 2

Step 2
Inputs: phosphatidylinositol phospholipase c, pi-plc (PLCB1)
Outputs: phosphatidylinositol phospholipase c, pi-plc (PLCB1) {active}
Catalyst: CPI-17 Activating Receptor Ligand/GPCR/G-alpha-q/G-gamma/G-beta/G12/13-alpha/G-beta/G-
Next: step 3

Step 3
Inputs: PIP2
Outputs: IP3 + DAG
Catalyst: phosphatidylinositol phospholipase c, pi-plc (PLCB1) {active}
Next: step 7, step 4

Step 4: Transport
Inputs: calcium [endoplasmic reticulum]
Outputs: calcium [cytoplasm]
Catalyst: IP3
Next: step 7, step 5

Step 5: Complex assembly
Inputs: CaM + calcium [cytoplasm]
Outputs: CaM/Ca ++ {active}
Where:
  CaM = any of Similar to CaM1, Similar to CaM2, CaM1, CaM2 (CAMK2B), CaM3, Similar to CaM3
  CaM/Ca ++ {active} = complex of CaM, calcium
Next: step 6

Step 6
Inputs: smooth-muscle-myosin-light-chain kinase (MYLK)
Outputs: smooth-muscle-myosin-light-chain kinase (MYLK) {active}
Catalyst: CaM/Ca ++ {active}
Next: step 17

Step 7
Inputs: PKC
Outputs: PKC {active}
Catalyst: calcium [cytoplasm] | DAG
Where:
  PKC = any of PKC-alpha (PRKCA), PKC-beta (PRKCB)
  PKC {active} = any of PKC-alpha (PRKCA), PKC-beta (PRKCB)
Next: step 10, step 8

Step 8
Inputs: PKC {active}
Outputs: PKC
Catalyst: gf 109203x
Next: step 7, step 9

Step 9
Inputs: PKC
Outputs: PKC {active}
Catalyst: PMA
Next: step 10, step 8

Step 10
Inputs: PPP1R14A
Outputs: PPP1R14A {active}
Catalyst: PKC {active}
Next: step 22, secretion

Step 11
Inputs: Rho GEFs
Outputs: Rho GEFs {active}
Catalyst: CPI-17 Activating Receptor Ligand/GPCR/G-alpha-q/G-gamma/G-beta/G12/13-alpha/G-beta/G-
Where:
  Rho GEFs = any of ARHGEF1, TRIO, Vav (VAV1), ARHGEF5, TIAH-1, ARHGEF11 (CACNA1A)
  Rho GEFs {active} = any of ARHGEF1, TRIO, Vav (VAV1), ARHGEF5, TIAH-1, ARHGEF11 (CACNA1A)
Next: step 12

Step 12
Inputs: ARHGAP5
Outputs: ARHGAP5 {active}
Catalyst: Rho GEFs {active}
Next: step 20, step 13

Step 13
Inputs: ROCK1
Outputs: ROCK1 {active}
Catalyst: ARHGAP5 {active}
Next: step 15, step 14, step 19, step 18

Step 14
Inputs: ROCK1 {active}
Outputs: ROCK1
Catalyst: Y-27632
Next: step 13

Step 15
Inputs: MLC2v (MYL2)
Outputs: MLC2v (MYL2) {active}
Catalyst: ROCK1 {active}
Next: step 16, secretion

Step 16
Inputs: MLC2v (MYL2) {active}
Outputs: MLC2v (MYL2)
Catalyst: MLCP (PPP1R12B)
Next: step 15, step 17

Step 17
Inputs: MLC2v (MYL2)
Outputs: MLC2v (MYL2) {active}
Catalyst: smooth-muscle-myosin-light-chain kinase (MYLK) {active}
Next: step 16, secretion

Step 18
Inputs: PPP1R14A
Outputs: PPP1R14A {active}
Catalyst: ROCK1 {active}
Next: step 22, secretion

Step 19
Inputs: MLCP (PPP1R12B)
Outputs: MLCP (PPP1R12B) {inactive}
Catalyst: ROCK1 {active}

Step 20
Inputs: PKN (PKN1)
Outputs: PKN (PKN1) {active}
Catalyst: ARHGAP5 {active}
Next: step 21

Step 21
Inputs: PPP1R14A
Outputs: PPP1R14A {active}
Catalyst: PKN (PKN1) {active}
Next: step 22, secretion

Step 22
Inputs: MLCP (PPP1R12B)
Outputs: MLCP (PPP1R12B) {inactive}
Catalyst: PPP1R14A {active}

Members (21): ARHGAP5, ARHGEF1, ARHGEF5, CACNA1A, CAMK2B, GNA12, GNA13, GNAQ, GNB1, GNGT1, MYL2, MYLK, PKN1, PLCB1, PPP1R12B, PPP1R14A, PRKCA, PRKCB, ROCK1, TRIO, VAV1

Pathway: pkc-catalyzed phosphorylation of inhibitory phosphoprotein of myosin phosphatase
BioCarta (as imported by the Pathway Interaction Database) myosinpathway

Outcomes:
- secretion: activated by: MLC2v (MYL2) {active}